Organism: Crocosphaera subtropica (strain ATCC 51142 / BH68) (Cyanothece sp. (strain ATCC 51142))

Sub-pathway: 1-deoxy-D-xylulose 5-phosphate from D-glyceraldehyde 3-phosphate and pyruvate
Step 1 of 1: 1-deoxy-D-xylulose-5-phosphate synthase, gene dxs (cce_1401), UniProt B1WWM7, EC 2.2.1.7
  D-glyceraldehyde 3-phosphate + pyruvate + H(+) = 1-deoxy-D-xylulose 5-phosphate + CO2 [RHEA:12605]
  Cofactors: Mg(2+), thiamine diphosphate
  Function: Catalyzes the acyloin condensation reaction between C atoms 2 and 3 of pyruvate and glyceraldehyde 3-phosphate to yield 1-deoxy-D-xylulose-5-phosphate (DXP).
  Evidence for the pathway: by sequence model

Pathway: 1-deoxy-D-xylulose 5-phosphate biosynthesis (metabolic intermediate biosynthesis) in Crocosphaera subtropica (strain ATCC 51142 / BH68) (Cyanothece sp. (strain ATCC 51142)).
